# Cellotetraose
KEGG glycan G00459
Also called: (Glc)4

[Properties]
- Mass: 666.6
- Composition: (Glc)4

[Comment]
- Same as: C02013
